Reaction: NADH (MNXM10) + H(+) (MNXM1) + pregn-5-ene-3,20-dione (MNXM6391) = pregnenolone (MNXM735193) + NAD(+) (MNXM8)
Mass and charge balanced.

The same reaction in each source database:
- BiGG: H+ + Nicotinamide adenine dinucleotide - reduced + Pregn-5-Ene-3,20-Dione = Nicotinamide adenine dinucleotide + Prgnlone c
- MetaCyc: pregnenolone + NAD+ <=> pregn-5-ene-3,20-dione + NADH + H+
- Rhea: pregnenolone + NAD(+) = pregn-5-ene-3,20-dione + NADH + H(+)
- ModelSEED: NAD + Pregnenolone = NADH + H+ + pregn-5-ene-3,20-dione
- VMH: Nicotinamide adenine dinucleotide + pregnenolone => h + Nicotinamide adenine dinucleotide - reduced + Pregn-5-Ene-3,20-Dione

Names: 3Beta-Hydroxy-Delta5-Steroid Dehydrogenase; pregnenolone 3-dehydrogenase; RXN66-353.c; 3beta-hydroxy-Delta(5)-steroid dehydrogenase
EC numbers: 1.1.1.145 (3beta-hydroxy-Delta(5)-steroid dehydrogenase)
Source identifiers: BiGG HMR_1979, MetaCyc RXN66-353, Rhea 43924, ModelSEED rxn26982, VMH HMR_1979
MetaNetX MNXR123732
